An enzyme

[Reaction]
* 4-nitrocatechol + NAD(P)H + H+ + O2 = 2-hydroxy-1,4-benzoquinone + nitrite + NAD(P)+ + H2O

[Substrates]
* 4-nitrocatechol; NADH; NADPH; H+; O2

[Products]
* 2-hydroxy-1,4-benzoquinone; nitrite; NAD+; NADP+; H2O

Name of this enzyme: 4-nitrocatechol 4-monooxygenase
EC 1.14.13.166
Class: Oxidoreductases > Acting on paired donors, with incorporation or reduction of molecular oxygen > With NADH or NADPH as one donor, and incorporation of one atom of oxygen into the other donor
Systematic name: 4-nitrocatechol,NAD(P)H:oxygen 4-oxidoreductase (4-hydroxylating, nitrite-forming)

[Comment]
* Contains FAD. The enzyme catalyses the oxidation of 4-nitrocatechol with the concomitant removal of the nitro group as nitrite. Forms a two-component system with a flavoprotein reductase [1]. The enzymes from the bacteria Lysinibacillus sphaericus JS905 and Rhodococcus sp. strain PN1 were shown to also catalyse EC 1.14.13.29, 4-nitrophenol 2-monooxygenase [1,2] while the enzyme from Pseudomonas sp. WBC-3 was shown to also catalyse EC 1.14.13.167, 4-nitrophenol 4-monooxygenase [3].

[Orthologs]
* 4-nitrocatechol/4-nitrophenol 4-monooxygenase (pnpA, K21725)
* 4-nitrophenol 2-monooxygenase / 4-nitrocatechol 4-monooxygenase, oxygenase component (npcA, K21726)

[History]
* EC 1.14.13.166 created 2012

[References]
* Kadiyala V and Spain JC. A two-component monooxygenase catalyzes both the hydroxylation of p-nitrophenol and the oxidative release of nitrite from 4-nitrocatechol in Bacillus sphaericus  JS905. Appl Environ Microbiol 64:2479-84 (1998) PMID:9647818
* Kitagawa W et al. A novel p-nitrophenol degradation gene cluster from a gram-positive bacterium, Rhodococcus opacus SAO101. J Bacteriol 186:4894-902 (2004) PMID:15262926
* Zhang JJ et al. Identification and characterization of catabolic para-nitrophenol 4-monooxygenase and para-benzoquinone reductase from Pseudomonas sp. strain WBC-3. J Bacteriol 191:2703-10 (2009) PMID:19218392
